MNXR184487: reaction in the MetaNetX namespace

Reaction: 2-hydroxytrichodiene (MNXM164142) + Flavin (MNXM729101) + H2O (WATER) = trichodiene (MNXM3377) + Reduced flavin (MNXM728242) + O2 (MNXM735438)
Not balanced or not checked.
Compounds:
- 2-hydroxytrichodiene (MNXM164142; metacycM:CPD-18381), C15H24O, charge 0, SMILES C=C1CC(O)C[C@]1(C)[C@]1(C)CC=C(C)CC1
- Flavin (MNXM729101; seedM:cpd11630), C12H9N4O2*, charge 0, SMILES [*]N1C2=CC(C)=C(C)C=C2N=C2C(=O)NC(=O)N=C21
- H2O (WATER; mnx:WATER), H2O, charge 0, SMILES [H]O[H]
- trichodiene (MNXM3377; chebi:15861), C15H24, charge 0, SMILES C=C1CCC[C@]1(C)[C@]1(C)CC=C(C)CC1
- Reduced flavin (MNXM728242; seedM:cpd21035), C12H11N4O2*, charge 0, SMILES [*]N1C2=CC(C)=C(C)C=C2NC2C(=O)NC(=O)N=C21
- O2 (MNXM735438; chebi:15379), O2, charge 0, SMILES O=O

The same reaction in each source database:
- ModelSEED rxn42211: O2 + Trichodiene + Reduced flavin = H2O + H+ + Flavin + 2-hydroxy trichodiene
